Category: Tumor of Rete Testis
Organism: Homo sapiens
Source: DisGeNet, disease

Members (6):
1. ATF7IP, BAP1, DMRT1, ERCC1, ERCC4, KITLG